1-bromopropane
Homo sapiens, Comparative Toxicogenomics Database, MeSH C118559

1-bromopropane results in increased expression of mRNA:
- CCN5, CXCL12 (PMID 23384675)
- PTGS2 (PMID 22353212)

1-bromopropane results in decreased expression of mRNA:
- BCL2L1 (PMID 16815550)
- BDNF (PMID 19189864)

1-bromopropane results in increased phosphorylation of protein:
- MAPK1, MAPK3 (PMID 22353212)

Interactions in context:
- 1-bromopropane inhibits the reaction [Bucladesine results in increased expression of BDNF mRNA] (PMID 19189864)
- 1-bromopropane inhibits the reaction [Colforsin results in increased expression of BDNF mRNA] (PMID 19189864)
- 1-bromopropane inhibits the reaction [Colforsin results in increased expression of BDNF protein] (PMID 19189864)
- ESR1 protein inhibits the reaction [1-bromopropane results in increased expression of CCN5 mRNA] (PMID 23384675)
- 1-bromopropane results in decreased phosphorylation of and results in decreased activity of CREB1 protein (PMID 19189864)
- ESR1 protein inhibits the reaction [1-bromopropane results in increased expression of CXCL12 mRNA] (PMID 23384675)
- 1-bromopropane inhibits the reaction [IL1B protein results in increased activity of [NFKB1 protein binds to RELA protein]] (PMID 16815550)
- 1-bromopropane inhibits the reaction [IL1B protein results in increased degradation of NFKBIA protein] (PMID 16815550)
- 1-bromopropane inhibits the reaction [Lipopolysaccharides results in increased activity of [NFKB1 protein binds to RELA protein]] (PMID 16815550)
- 1-bromopropane inhibits the reaction [Lipopolysaccharides results in increased degradation of NFKBIA protein] (PMID 16815550)
